Reaction: trans,octa-cis-decaprenylphospho-beta-D-arabinofuranose + phosphate = Decaprenylphosphoryl-beta-D-5-phosphoarabinofuranose + H2O
Not balanced or not checked.
Compounds:
- trans,octa-cis-decaprenylphospho-beta-D-arabinofuranose (MNXM1372587; chebi:65066), C55H90O8P, charge -1, SMILES CC(C)=CCC/C(C)=C/CC/C(C)=C\CC/C(C)=C\CC/C(C)=C\CC/C(C)=C\CC/C(C)=C\CC/C(C)=C\CC/C(C)=C\CC/C(C)=C\COP(=O)([O-])O[C@@H]1O[C@H](CO)[C@@H](O)[C@@H]1O
- phosphate (MNXM9; chebi:43474), HO4P, charge -2, SMILES [H]OP(=O)([O-])[O-]
- Decaprenylphosphoryl-beta-D-5-phosphoarabinofuranose (MNXM92248; biggM:decdpa_tb)
- H2O (WATER; mnx:WATER), H2O, charge 0, SMILES [H]O[H]

The same reaction in each source database:
- ModelSEED: H2O + decaprenylphosphoryl-beta-D-5-phosphoarabinofuranose = Phosphate + H+ + decaprenylphosphoryl-beta-D-arabinofuranose

Names: decaprenylphosphoryl arabinose phosphate dephosphatase; DCPDPP2

Source identifiers: ModelSEED rxn10681
MetaNetX MNXR198920
